MIF-NME1 complex
Homo sapiens, CORUM

NME1 alleviated the MIF-mediated suppression of p53-induces apoptosis and cell cycle arrest by promoting the dissociation of MIF from MIF-p53 complexes. NME1 significantly inhibits the MIF-induced proliferation of quiescent NIH 3T3 cells through a direct interaction with MIF.

Synonyms: MIF-NM23-H1 complex
Functions: regulation of apoptotic process; regulation of cell cycle
Cell line: HEK293 cells
Purification: anti tag coimmunoprecipitation
Reference: PMID 18815136

Subunits (2):
- MIF (macrophage migration inhibitory factor): Macrophage migration inhibitory factor
- NME1 (NME/NM23 nucleoside diphosphate kinase 1): Nucleoside diphosphate kinase A
